Design Principles of Electrical Synaptic Plasticity
Design Principles of Electrical Synaptic Plasticity. John O'Brien. Neurosci Lett. ;695:4-11. PMC5843509, F3

Light intensity controls AII amacrine cell coupling via two independent pathways. Glutamatergic activity close to electrical synapses, including that of presynaptic rod bipolar cells and likely nearby cone bipolar cells, activate dedicated non-synaptic NMDA receptors associated with the gap junctions via glutamate spillover. This initiates a calcium signaling cascade that activates CaM Kinase II and phosphorylates Cx36 to increase coupling. Direct synaptic activation of AII amacrine cells via the synaptic AMPA receptors facilitates this process by depolarizing AIIs and relieving Mg2+ block of the NMDA receptors. This pathway can be supported by dim light that activates the rod pathway. At high light intensities, dopamine secretion from dopaminergic amacrine cells activates D1 receptors on AIIs, initiating a cAMP signaling cascade that activates PKA and, in turn, Protein Phosphatase 2A (PP2A). This results in net dephosphorylation of Cx36 and reduction in coupling. The widely separated light intensity thresholds of the two independent pathways leads to a distinct biphasic plasticity curve.
